MNXR170687: reaction in the MetaNetX namespace

Reaction: L-cysteinyl-[protein] (MNXM1089926) + [thioredoxin]-disulfide (MNXM1090214) + hydrogen sulfide (MNXM1366460) = [thioredoxin]-dithiol (MNXM1090213) + S-sulfanyl-L-cysteinyl-[protein] (MNXM1090356)
Not balanced or not checked.
Compounds:
- L-cysteinyl-[protein] (MNXM1089926; rheaG:10131)
- [thioredoxin]-disulfide (MNXM1090214; rheaG:10700)
- hydrogen sulfide (MNXM1366460; chebi:29919), HS, charge -1, SMILES [H][S-]
- [thioredoxin]-dithiol (MNXM1090213; rheaG:10698)
- S-sulfanyl-L-cysteinyl-[protein] (MNXM1090356; rheaG:11726)

The same reaction in each source database:
- Rhea 56300: S-sulfanyl-L-cysteinyl-[protein] + [thioredoxin]-dithiol = [thioredoxin]-disulfide + L-cysteinyl-[protein] + hydrogen sulfide + H(+)
